Coenzyme A biosynthesis in Streptococcus equi subsp. equi (strain 4047)

Class: Cofactor biosynthesis

Sub-pathway: CoA from (R)-pantothenate
Step 1 of 5: Pantothenate kinase, gene coaA (SEQ_1056), UniProt C0M9A7, EC 2.7.1.33
  (R)-pantothenate + ATP = (R)-4'-phosphopantothenate + ADP + H(+) [RHEA:16373]
  Location: Cytoplasm
  Evidence for the pathway: by sequence model
Step 4 of 5: Phosphopantetheine adenylyltransferase, gene coaD (SEQ_0605), UniProt C0MBZ1, EC 2.7.7.3
  (R)-4'-phosphopantetheine + ATP + H(+) = 3'-dephospho-CoA + diphosphate [RHEA:19801]
  Cofactors: Mg(2+)
  Location: Cytoplasm
  Evidence for the pathway: by sequence model
